Organism: Clostridium tetani E88
Source: RegPrecise 3
Regulator type: Transcription factor
Regulation mode: repressor
Size: 3 genes in 2 operons
Method: comparative genomics reconstruction; positions are relative to the first gene's start codon

Regulated operons:
Operon nrdJ
  Sites: TAACTATACATTGTAT at -171 (score 4.5); ATACTATATATTGTAT at -141 (score 5.9)
  nrdJ (CTC00574): Ribonucleotide reductase of class II (coenzyme B12-dependent) (EC 1.17.4.1)
Operon nrdD-nrdG
  Sites: ATACAATATATTGTAG at -32 (score 5.7); ATGCTATATGTTGTAA at 0 (score 4.9)
  nrdD (CTC00257): Ribonucleotide reductase of class III (anaerobic), large subunit (EC 1.17.4.2)
  nrdG (CTC00258): Ribonucleotide reductase of class III (anaerobic), activating protein (EC 1.97.1.4)

Regulon: NrdR regulon
Biological process: Deoxyribonucleotide biosynthesis
Effector: Deoxyribonucleotides
Regulator family: NrdR
Regulator locus tag: CTC01129
Regulog: NrdR - Clostridia-1
